RHEA:50460: medium-chain-fatty-acid--[acyl-carrier-protein] ligase

Enzyme classification: EC 6.2.1.47, medium-chain-fatty-acid--[acyl-carrier-protein] ligase
Equation: a medium-chain fatty acid + holo-[ACP] + ATP = a medium-chain fatty acyl-[ACP] + AMP + diphosphate
Left side:
- a medium-chain fatty acid [medium-chain fatty acid anion]: CHEBI:59558; formula CO2R, charge -1; SMILES *C(=O)[O-]
- holo-[ACP]: GENERIC:9685; reactive part O-(pantetheine-4'-phosphoryl)-L-serine residue (CHEBI:64479)
- ATP [ATP(4−)]: CHEBI:30616; formula C10H12N5O13P3, charge -4; SMILES Nc1ncnc2c1ncn2[C@@H]1O[C@H](COP(=O)([O-])OP(=O)([O-])OP(=O)([O-])[O-])[C@@H](O)[C@H]1O
Right side:
- a medium-chain fatty acyl-[ACP]: GENERIC:12681; reactive part O-[S-(medium-chain fatty acyl)pantetheine-4'-phosphoryl]serine residue (CHEBI:133242)
- AMP [adenosine 5'-monophosphate(2−)]: CHEBI:456215; formula C10H12N5O7P, charge -2; SMILES Nc1ncnc2c1ncn2[C@@H]1O[C@H](COP(=O)([O-])[O-])[C@@H](O)[C@H]1O
- diphosphate [diphosphate(3−)]: CHEBI:33019; formula HO7P2, charge -3; SMILES O=P([O-])([O-])OP(=O)([O-])O
Reaction SMILES (left to right): *C(=O)[O-].*N[C@@H](COP(=O)([O-])OCC(C)(C)[C@@H](O)C(=O)NCCC(=O)NCCS)C(*)=O.NC1=NC=NC2=C1N=CN2[C@@H]1O[C@H](COP(=O)([O-])OP(=O)([O-])OP(=O)([O-])[O-])[C@@H](O)[C@H]1O>>*N[C@@H](COP(=O)([O-])OCC(C)(C)[C@@H](O)C(=O)NCCC(=O)NCCSC(*)=O)C(*)=O.NC1=NC=NC2=C1N=CN2[C@@H]1O[C@H](COP(=O)([O-])[O-])[C@@H](O)[C@H]1O.O=P([O-])([O-])OP(=O)([O-])O
Status: approved, chemically balanced.
Cross-references: MetaCyc RXN-16469
Comment: Multi-step reaction: RHEA:56920 and RHEA:63636
Specific form of: a fatty acid + holo-[ACP] + ATP = a fatty acyl-[ACP] + AMP + diphosphate (RHEA:22660)
General form of 3 reaction(s):
- octanoate + holo-[ACP] + ATP = octanoyl-[ACP] + AMP + diphosphate (RHEA:28022)
- dodecanoate + holo-[ACP] + ATP = dodecanoyl-[ACP] + AMP + diphosphate (RHEA:63620)
- decanoate + holo-[ACP] + ATP = decanoyl-[ACP] + AMP + diphosphate (RHEA:65004)

Enzymes curated in Swiss-Prot (11 proteins, 9 organisms):
- Moorena producens (strain JHB): jamA, Medium-chain-fatty-acid--[acyl-carrier-protein] ligase JamA (Q6E7K9; physiological direction left-to-right; experimental; PMID:15217615, PMID:25531891)
- Mycobacterium tuberculosis (strain ATCC 25618 / H37Rv): mbtM, Medium/long-chain-fatty-acid--[acyl-carrier-protein] ligase MbtM (P9WQ41; experimental; PMID:16461464); fadD10, Medium/long-chain-fatty-acid--[acyl-carrier-protein] ligase FadD10 (P9WQ55; physiological direction left-to-right; experimental; PMID:22451903, PMID:23625916)
- Mycolicibacterium smegmatis (strain ATCC 700084 / mc(2)155) (Mycobacterium smegmatis): mbtM, Medium/long-chain-fatty-acid--[acyl-carrier-protein] ligase MbtM (A0QUA1; experimental; PMID:23935107)
- Streptomyces coeruleorubidus: scoC, Fatty acid--[acyl-carrier-protein] ligase ScoC (P0DX14; physiological direction left-to-right; experimental; PMID:28634299)
- Teredinibacter turnerae (strain ATCC 39867 / T7901): ttuA, Medium-chain-fatty-acid--[acyl-carrier-protein] ligase TtuA (C5BK10; experimental; PMID:26441143)
- Mycobacterium bovis (strain ATCC BAA-935 / AF2122/97): mbtM, Medium/long-chain-fatty-acid--[acyl-carrier-protein] ligase MbtM (P0A4X9; by similarity)
- Mycobacterium sp. (strain MCS): mbtM, Medium/long-chain-fatty-acid--[acyl-carrier-protein] ligase MbtM (Q1BBA2; by similarity)
- Mycobacterium tuberculosis (strain CDC 1551 / Oshkosh): mbtM, Medium/long-chain-fatty-acid--[acyl-carrier-protein] ligase MbtM (P9WQ40; by similarity); fadD10, Medium/long-chain-fatty-acid--[acyl-carrier-protein] ligase FadD10 (P9WQ54; physiological direction left-to-right; by similarity)
- Mycolicibacterium paratuberculosis (strain ATCC BAA-968 / K-10) (Mycobacterium paratuberculosis): mbtM, Medium/long-chain-fatty-acid--[acyl-carrier-protein] ligase MbtM (Q73ZP7; by similarity)

Literature: PMID:15217615, PMID:25531891
